sildenafil
Type: chemical
Organism: Homo sapiens
Identifier: CHEBI:9139

Targets:
sildenafil (chemical) down-regulates the activity of PDE5A by chemical inhibition. PMID 10385692